IGHG1: pathway-derived functional interactions
Reactome functional interaction network. Organism: Homo sapiens.

- IGHG1 acts on [catalysis, same complex, shared input] VAV1, VAV2, VAV3.
- IGHG1 acts on [catalysis] C2, C4A, C4B, RAC1.
- IGHG1 acts on and is acted on by [activation, catalysis, same complex, shared input] C1QA, C1QB, C1QC.
- IGHG1 acts on and is acted on by [catalysis, same complex, shared input] CD247, CD3G, FCGR1A, FCGR2A, FCGR3A, IGHV, IGHV1-2, IGHV1-46, IGHV1-69, IGHV2-5, IGHV2-70, IGHV3-11, IGHV3-13, IGHV3-23, IGHV3-30, IGHV3-33, IGHV3-48, IGHV3-53, IGHV3-7, IGHV3-9, IGHV4-34, IGHV4-39, IGHV4-59, IGHV7-81, IGKC, IGKV1-12, IGKV1-16, IGKV1-17, IGKV1-33, IGKV1-39, IGKV1-5, IGKV1D-12, IGKV1D-16, IGKV2-29, IGKV2-30, IGKV2D-28, IGKV2D-30, IGKV2D-40, IGKV3-11, IGKV3-15, IGKV3-20, IGKV3D-20, IGKV4-1, IGKV5-2, IGLC1, IGLC2, IGLC3, IGLC6, IGLC7, IGLV, IGLV1-40, IGLV1-44, IGLV1-47, IGLV1-51, IGLV2-11, IGLV2-14, IGLV2-23, IGLV2-8, IGLV3-1, IGLV3-19, IGLV3-21, IGLV3-25, IGLV3-27, IGLV6-57, IGLV7-43, PLCG1, PLCG2, SYK, V1-11, V1-13, V1-16, V1-20, V1-3, V1-5, V1-7, V1-9, V2-11, V2-15, V2-17, V2-19, V2-8, V3-2, V3-3, V3-4, V4-1, V4-2, V4-6, V5-1, V5-4, V5-6.
- IGHG1 acts on and is acted on by [catalysis, shared input] IGHG2, IGHG3, IGHG4.
- IGHG1 is acted on by [activation] CRP.
- IGHG1 is acted on by [catalysis] FGR, FYN, HCK, LYN, SRC, YES1.
- IGHG1 is functionally linked, without direction, to [same complex, shared input] CRK, DOCK1, ELMO1, ELMO2, PIK3CA, PIK3CB, PIK3R1, PIK3R2, SERPING1.
- IGHG1 is functionally linked, without direction, to [same complex] C1R, C1S.
- IGHG1 is functionally linked, without direction, to [shared input] ACTR2, ACTR3, ARPC1A, ARPC1B, ARPC2, ARPC3, ARPC4, ARPC5, MYH2, MYO1C.